Diverse role of the IL-33/ST2 axis during microbial infections
Crucial and Diverse Role of the Interleukin-33/ST2 Axis in Infectious Diseases. Octavie Rostan, et al. Infect Immun. 2015 May;83(5):1738-1748. PMC4399062, F1

Diverse role of the IL-33/ST2 axis during microbial infections. The alarmin cytokine IL-33 is released during viral, bacterial, fungal, and parasitic infections of host cells or during cellular demise. IL-33 interacts with ST2-bearing immune cells to induce secretion of various cytokines. IL-33/ST2 signaling is mediated by the MyD88/mitogen-activated protein kinase/NF-κB pathway. The IL-33/ST2 axis plays a dual-edge function, as it either is protective, for example, in RSV, influenza virus, herpes simplex virus, coxsackie B virus, LCMV, HBV, septic shock (LPS, BLP), keratitis (P. aeruginosa), dermatitis (S. aureus), peritonitis (C. albicans), or blood microfilaria (L. sigmodontis) infections, or has an exacerbating role in Th2-biased lung mycosis (C. neoformans), fungal asthma (A. alternata), lung infection (S. mansoni, N. brasiliensis), brain infection (A. cantonesis), or intestinal infections (T. muris, T. spiralis). At the nucleus level, IL-33 acts also as a transcription repressor. DAMPs, damage-associated molecular patterns; PAMPs, pathogen-associated molecular patterns.

Text mining of the figure suggests these Homo sapiens genes: IL13, IL33, IL5, SDCBP2, IL4, IL1RAP, IRF6, NFKB1
